Caption: Alternative metabolic models for the subcellular compartmentation of the PPP. A, Oxidative and nonoxidative reactions of the PPP confined to the plastid. B, Oxidative steps of the PPP in both the cytosol and plastid, with the nonoxidative steps in the plastid. C, The complete pathway in both compartments. Net and exchange fluxes are shown with unidirectional and bidirectional arrows, respectively, and the direction of a unidirectional arrow corresponds to a positive flux in the output of the model. Flux names are given in italics, and the pentose phosphates are grouped into a single indistinguishable pool in all three models. Ery-4-P, Erythrose 4-phosphate; Rbu-5-P, ribulose 5-phosphate; Sed-7-P, sedoheptulose 7-phosphate; TA-C3, the three-carbon substituted enzyme intermediate in the reaction catalyzed by TA; TK-C2, the two-carbon substituted enzyme intermediate in the reaction catalyzed by TK; Xlu-5-P, xylulose 5-phosphate.
Paper: Subcellular Flux Analysis of Central Metabolism in a Heterotrophic Arabidopsis Cell Suspension Using Steady-State Stable Isotope Labeling. Shyam K. Masakapalli, et al. Plant Physiol. 2010 Feb;152(2):602-619. PMC2815864, F1
Pathway figure: Alternative metabolic models for the subcellular compartmentation of the PPP
